Th17 Cell
Rostock disease maps (immune cells, liver, lysosome). Organism: Homo sapiens.

Reactions and influences:
- IL21 [DC / NKT / macrophage / CD4+ T cell] => IL21 (transport; PMID 24751819, 31795299)
- IL21 => IL21 (transport; PMID 24751819, 31795299)
- IL21 + IL21R [Th17 cell] => IL21:IL21R {active} [Th17 cell] (association; PMID 23325835)
- IL21 activates regulation of t-helper 1 cell activation (By enhancing IFNG production.; PMID 12244150)
- IL21:IL21R {active} [Th17 cell] activates il23r signaling via jak-stat [Th17 cell] (PMID 25088225)
- STAT3 [Th17 cell] => STAT3 [Th17 cell] (requires il23r signaling via jak-stat [Th17 cell]; PMID 23325835)
- IL21 mRNA [Th17 cell nucleus] => IL21 (catalysed by STAT3 [Th17 cell] and RORC [Th17 cell] and RORA [Th17 cell]; PMID 23021777)
- IL17A mRNA [Th17 cell nucleus] => IL17A (catalysed by STAT3 [Th17 cell] and RORC [Th17 cell] and RORA [Th17 cell]; PMID 23021777)
- IL17F mRNA [Th17 cell nucleus] => IL17F (catalysed by STAT3 [Th17 cell] and RORC [Th17 cell] and RORA [Th17 cell]; PMID 23021777)
- RORC mRNA [Th17 cell nucleus] => RORC [Th17 cell] (catalysed by STAT3 [Th17 cell] and SMAD2:SMAD3:SMAD4 {active} [Th17 cell]; inhibited by FOXP3; PMID 23021777)
- IL23R mRNA [Th17 cell nucleus] => IL23R (catalysed by STAT3 [Th17 cell]; PMID 21138378)
- RORA mRNA [Th17 cell nucleus] => RORA [Th17 cell] (catalysed by STAT3 [Th17 cell] and SMAD2:SMAD3:SMAD4 {active} [Th17 cell]; inhibited by FOXP3; PMID 23325835)
- HIF1A mRNA [Th17 cell nucleus] => HIF1A [Th17 cell] (catalysed by STAT3 [Th17 cell]; PMID 23325835)
- IL21 => IL21 (transport; PMID 23021777)
- IL17A => IL17A (transport; PMID 23021777)
- IL17A + IL17RA [Cell] => IL17RA:IL17A [Cell] (association; PMID 24011563)
- IL17A activates induce autoimmune diseases (Excell of IL-17 is involved in a growing list of autoimmune and chronic inflammatory diseases such as rheumatoid arthritis, psoriasis, psoriatic arthritis, multiples sclerosis, or Crohn' disease; PMID 19710487, 30891627, 32226427)
- IL17A activates induce tumor cell proliferation (PMID 25123277)
- IL17RA:IL17A [Cell] + IL17RC [Cell] => IL17A:IL17RA:IL17RC [Cell] (association; PMID 18684971)
- IL17A:IL17RA:IL17RC [Cell] triggers pro-inflammatory mediators [DC / NKT / macrophage / CD4+ T cell] (PMID 16551245, 29615652, 25561899, 31795299)
- IL17A:IL17RA:IL17RC [Cell] activates proinflammatory cytokines (TNF:IL1A:IL6)
- IL17A:IL17RA:IL17RC [Cell] activates proinflammatory chemokines (CXCL8:CCL20) (PMID 21479174)
- proinflammatory cytokines (TNF:IL1A:IL6) activates neurotphils and monocytes chemotaxis
- proinflammatory chemokines (CXCL8:CCL20) activates neurotphils and monocytes chemotaxis (PMID 25374568)
- IL17F => IL17F (transport; PMID 23021777)
- IL17F activates induce tumor cell proliferation (PMID 25123277)
- FOXP3 mRNA [Th17 cell nucleus] => FOXP3 (catalysed by SMAD2:SMAD3:SMAD4 {active} [Th17 cell]; inhibited by HIF1A [Th17 cell]; PMID 23325835)
- IL6 [DC / NKT / macrophage / CD4+ T cell] => IL6 (transport; PMID 31795299)
- IL6 + IL6R [Th17 cell] => IL6R:IL6 {active} [Th17 cell] (association; PMID 28069291, 23325835)
- IL6 activates th17 response (PMID 19535626)
- IL6R:IL6 {active} [Th17 cell] activates il23r signaling via jak-stat [Th17 cell] (PMID 23325835, 24430672)
- ursolic acid [Th17 cell] inhibits RORA [Th17 cell] (PMID 21566134)
- ursolic acid [Th17 cell] inhibits RORC [Th17 cell] (PMID 21566134)
- digoxin [Th17 cell] inhibits RORC [Th17 cell] (PMID 21441909)
- IL27 [DC / NKT / macrophage / CD4+ T cell] => IL27 (transport; PMID 25561899)
- IL27 inhibits th17 response (PMID 25561899)
- IL23 + IL12RB1:IL23R [Th17 cell] => IL23R:IL12RB1:IL23 {active} [Th17 cell] (association; PMID 23325835)
- IL23R:IL12RB1:IL23 {active} [Th17 cell] activates il23r signaling via jak-stat [Th17 cell] (PMID 23325835)
- IL23 [DC / NKT / macrophage / CD4+ T cell] => IL23 (transport; PMID 29615652)
- Th17 response (IL17A:FOXP3:IL21:IL17F) {family} [Th17 cell] activates treg response [Th17 cell] (PMID 23325835)
- brodalumab [Cell] inhibits IL17RA [Cell] (PMID 29261896)
- ixekizumab inhibits IL17A (PMID 32050819)
- secukinumab inhibits IL17A (PMID 26699169)
- SMAD2:SMAD3 [Th17 cell] + SMAD4 [Th17 cell] => SMAD2:SMAD3:SMAD4 {active} [Th17 cell] (association; PMID 29682722, 26194464)
- TGFB1 + TGFBR1 [Th17 cell] => TGFBR1:TGFB1 {active} [Th17 cell] (association; PMID 29682722, 26194464)
- SMAD2:SMAD3 [Th17 cell] => SMAD2:SMAD3 [Th17 cell] (catalysed by TGFBR1:TGFB1 {active} [Th17 cell]; PMID 29682722, 26194464)
- TGFB1 [DC / NKT / macrophage / CD4+ T cell] => TGFB1 (transport; PMID 16551245)
- TGFB1 activates th17 response (PMID 19535626)

Genes: IL17A, FOXP3, IL21, IL17F, TGFBR1, TGFB1, IL12RB1, IL23R, IL21R, SMAD2, SMAD3, SMAD4, IL6R, IL6, IL17RA, IL17RC, TNF, IL1A, STAT3, RORC, RORA, HIF1A, IL27

Small molecules and drugs: CXCL8, CCL20, digoxin, ursolic acid, secukinumab, ixekizumab, brodalumab

Outcomes and processes: pro-inflammatory mediators, neurotphils and monocytes chemotaxis, induce autoimmune diseases, treg response, regulation of t-helper 1 cell activation, induce tumor cell proliferation, il23r signaling via jak-stat, th17 response